3,4,5,3',4',5'-hexachlorobiphenyl
Phalacrocorax carbo, Comparative Toxicogenomics Database, MeSH C027309

3,4,5,3',4',5'-hexachlorobiphenyl results in increased expression of mRNA:
- CYP1A4, CYP1A5 (PMID 16679348)
